A KEGG reference pathway (all organisms)

Reaction sequence 1:
1) Malonyl-[acyl-carrier protein] => Malonyl-[acp] methyl ester. Reaction R09543: S-Adenosyl-L-methionine + Malonyl-[acyl-carrier protein] <=> S-Adenosyl-L-homocysteine + Malonyl-[acp] methyl ester [EC 2.1.1.197]. Catalysed by malonyl-CoA O-methyltransferase (bioC, K02169). Genes: E. coli bioC.
2) Malonyl-[acp] methyl ester => 3-Ketoglutaryl-[acp] methyl ester. Reaction R10115: Malonyl-[acp] methyl ester + Malonyl-[acyl-carrier protein] <=> 3-Ketoglutaryl-[acp] methyl ester + CO2 + Acyl-carrier protein [EC 2.3.1.179, 2.3.1.41]. Catalysed by 3-oxoacyl-[acyl-carrier-protein] synthase I (fabB, K00647); 3-oxoacyl-[acyl-carrier-protein] synthase II (fabF, OXSM, K09458). Genes: human OXSM; budding yeast CEM1; Arabidopsis FAB1, AT2G04540, KASI; E. coli fabB, fabF.
3) 3-Ketoglutaryl-[acp] methyl ester => 3-Hydroxyglutaryl-[acp] methyl ester. Reaction R10116: 3-Ketoglutaryl-[acp] methyl ester + NADPH + H+ <=> 3-Hydroxyglutaryl-[acp] methyl ester + NADP+ [EC 1.1.1.100]. Catalysed by 3-oxoacyl-[acyl-carrier protein] reductase (fabG, OAR1, K00059). Genes: budding yeast OAR1; Arabidopsis AT1G24360, AT3G03980, AT3G04000, AT4G13180, AT5G18210; E. coli fabG.
4) 3-Hydroxyglutaryl-[acp] methyl ester => Enoylglutaryl-[acp] methyl ester. Reaction R10117: 3-Hydroxyglutaryl-[acp] methyl ester <=> Enoylglutaryl-[acp] methyl ester + H2O [EC 4.2.1.59]. Catalysed by 3-hydroxyacyl-[acyl-carrier-protein] dehydratase (fabZ, K02372). Genes: Arabidopsis AT2G22230, AT5G10160; E. coli fabZ.
5) Enoylglutaryl-[acp] methyl ester => Glutaryl-[acp] methyl ester. Reaction R10118: Enoylglutaryl-[acp] methyl ester + NADPH + H+ <=> Glutaryl-[acp] methyl ester + NADP+ [EC 1.3.1.10]. Catalysed by enoyl-[acyl-carrier protein] reductase I (fabI, K00208). Genes: Arabidopsis MOD1; E. coli fabI.
6) Glutaryl-[acp] methyl ester => 3-Ketopimeloyl-[acp] methyl ester. Reaction R10119: Glutaryl-[acp] methyl ester + Malonyl-[acyl-carrier protein] <=> 3-Ketopimeloyl-[acp] methyl ester + CO2 + Acyl-carrier protein [EC 2.3.1.179, 2.3.1.41]. Catalysed by 3-oxoacyl-[acyl-carrier-protein] synthase I (fabB, K00647); 3-oxoacyl-[acyl-carrier-protein] synthase II (fabF, OXSM, K09458). Genes: human OXSM; budding yeast CEM1; Arabidopsis FAB1, AT2G04540, KASI; E. coli fabB, fabF.
7) 3-Ketopimeloyl-[acp] methyl ester => 3-Hydroxypimeloyl-[acp] methyl ester. Reaction R10120: 3-Ketopimeloyl-[acp] methyl ester + NADPH + H+ <=> 3-Hydroxypimeloyl-[acp] methyl ester + NADP+ [EC 1.1.1.100]. Catalysed by 3-oxoacyl-[acyl-carrier protein] reductase (fabG, OAR1, K00059). Genes: budding yeast OAR1; Arabidopsis AT1G24360, AT3G03980, AT3G04000, AT4G13180, AT5G18210; E. coli fabG.
8) 3-Hydroxypimeloyl-[acp] methyl ester => Enoylpimeloyl-[acp] methyl ester. Reaction R10121: 3-Hydroxypimeloyl-[acp] methyl ester <=> Enoylpimeloyl-[acp] methyl ester + H2O [EC 4.2.1.59]. Catalysed by 3-hydroxyacyl-[acyl-carrier-protein] dehydratase (fabZ, K02372). Genes: Arabidopsis AT2G22230, AT5G10160; E. coli fabZ.
9) Enoylpimeloyl-[acp] methyl ester => Pimeloyl-[acyl-carrier protein] methyl ester. Reaction R10122: Enoylpimeloyl-[acp] methyl ester + NADPH + H+ <=> Pimeloyl-[acyl-carrier protein] methyl ester + NADP+ [EC 1.3.1.10]. Catalysed by enoyl-[acyl-carrier protein] reductase I (fabI, K00208). Genes: Arabidopsis MOD1; E. coli fabI.
10) Pimeloyl-[acyl-carrier protein] methyl ester => Pimeloyl-[acyl-carrier protein]. Reaction R09725: Pimeloyl-[acyl-carrier protein] methyl ester + H2O <=> Pimeloyl-[acyl-carrier protein] + Methanol [EC 3.1.1.85]. Catalysed by pimeloyl-[acyl-carrier protein] methyl ester esterase (bioH, K02170); pimeloyl-[acyl-carrier protein] methyl ester esterase (bioG, K09789); pimeloyl-[acyl-carrier protein] methyl ester esterase (bioK, K19560); pimeloyl-[acyl-carrier protein] methyl ester esterase (bioJ, K19561). Genes: E. coli bioH.

Reaction sequence 2:
1) Pimeloyl-[acyl-carrier protein] => 8-Amino-7-oxononanoate. Reaction R10124: Pimeloyl-[acyl-carrier protein] + L-Alanine <=> 8-Amino-7-oxononanoate + Acyl-carrier protein + CO2 [EC 2.3.1.47]. Catalysed by 8-amino-7-oxononanoate synthase (bioF, K00652). Genes: Arabidopsis BIOF; E. coli bioF.
2) New starting compound: Pimeloyl-CoA => 8-Amino-7-oxononanoate. Reaction R03210: Pimeloyl-CoA + L-Alanine <=> 8-Amino-7-oxononanoate + CoA + CO2 [EC 2.3.1.47]. Catalysed by 8-amino-7-oxononanoate synthase (bioF, K00652). Genes: Arabidopsis BIOF; E. coli bioF.
3) 8-Amino-7-oxononanoate => 7,8-Diaminononanoate. Reaction R03231: S-Adenosyl-L-methionine + 8-Amino-7-oxononanoate <=> S-Adenosyl-4-methylthio-2-oxobutanoate + 7,8-Diaminononanoate [EC 2.6.1.62]. Catalysed by adenosylmethionine---8-amino-7-oxononanoate aminotransferase (bioA, K00833); bifunctional dethiobiotin synthetase / spermidine---8-amino-7-oxononanoate transaminase (BIO3-BIO1, K19562). Genes: budding yeast BIO3; Arabidopsis BIO1; E. coli bioA.
  Alternative to step 3: 8-Amino-7-oxononanoate => 7,8-Diaminononanoate. Reaction R10699: L-Lysine + 8-Amino-7-oxononanoate <=> L-2-Aminoadipate 6-semialdehyde + 7,8-Diaminononanoate [EC 2.6.1.105]. Catalysed by lysine---8-amino-7-oxononanoate aminotransferase (bioA, bioK, K19563).
4) 7,8-Diaminononanoate => Dethiobiotin. Reaction R03182: ATP + 7,8-Diaminononanoate + CO2 <=> ADP + Orthophosphate + Dethiobiotin [EC 6.3.3.3]. Catalysed by dethiobiotin synthetase (bioD, K01935); bifunctional dethiobiotin synthetase / spermidine---8-amino-7-oxononanoate transaminase (BIO3-BIO1, K19562). Genes: budding yeast BIO4; Arabidopsis BIO1; E. coli bioD, bidA.
5) Dethiobiotin => Biotin. Reaction R01078: Dethiobiotin + Sulfur donor + 2 S-Adenosyl-L-methionine + 2 e- + 2 H+ <=> Biotin + 2 L-Methionine + 2 5'-Deoxyadenosine [EC 2.8.1.6]. Catalysed by biotin synthase (bioB, K01012). Genes: budding yeast BIO2; Arabidopsis BIO2; E. coli bioB.

Reaction sequence 3:
1) Pimelate => Pimeloyl-CoA. Reaction R03209: ATP + Pimelate + CoA <=> AMP + Diphosphate + Pimeloyl-CoA [EC 6.2.1.14]. Catalysed by 6-carboxyhexanoate--CoA ligase (bioW, K01906).
2) Pimeloyl-CoA => 8-Amino-7-oxononanoate. Reaction R03210 (bioF), as in step 2 of reaction sequence 2.
3) 8-Amino-7-oxononanoate => 7,8-Diaminononanoate. Reaction R03231 (bioA, BIO3-BIO1), as in step 3 of reaction sequence 2.
  Alternative to step 3: 8-Amino-7-oxononanoate => 7,8-Diaminononanoate. Reaction R10699 (bioA), as in the alternative to step 3 of reaction sequence 2.
4) 7,8-Diaminononanoate => Dethiobiotin. Reaction R03182 (bioD, BIO3-BIO1), as in step 4 of reaction sequence 2.
5) Dethiobiotin => Biotin. Reaction R01078 (bioB), as in step 5 of reaction sequence 2.

Reaction sequence 4:
1) Long-chain acyl-[acyl-carrier protein] => Pimeloyl-[acyl-carrier protein]. Reaction R10123: Long-chain acyl-[acyl-carrier protein] + 2 Reduced flavodoxin + 3 Oxygen <=> Pimeloyl-[acyl-carrier protein] + n-Alkanal + 2 Oxidized flavodoxin + 3 H2O [EC 1.14.14.46]. Catalysed by pimeloyl-[acyl-carrier protein] synthase (bioI, CYP107H, K16593).
2) Pimeloyl-[acyl-carrier protein] => 8-Amino-7-oxononanoate. Reaction R10124 (bioF), as in step 1 of reaction sequence 2.
3) 8-Amino-7-oxononanoate => 7,8-Diaminononanoate. Reaction R10699 (bioA), as in the alternative to step 3 of reaction sequence 2.
4) 7,8-Diaminononanoate => Dethiobiotin. Reaction R03182 (bioD, BIO3-BIO1), as in step 4 of reaction sequence 2.
5) Dethiobiotin => Biotin. Reaction R01078 (bioB), as in step 5 of reaction sequence 2.

Reaction sequence 5:
1) Pimeloyl-[acyl-carrier protein] => 8-Amino-7-oxononanoate. Reaction R10124 (bioF), as in step 1 of reaction sequence 2.
2) New starting compound: Pimeloyl-CoA => 8-Amino-7-oxononanoate. Reaction R03210 (bioF), as in step 2 of reaction sequence 2.
3) 8-Amino-7-oxononanoate => 8-Amino-7-(carboxyamino)nonanoate. Reaction R12935: 8-Amino-7-oxononanoate + Protein lysine + CO2 <=> 8-Amino-7-(carboxyamino)nonanoate + [Protein]-(S)-2-amino-6-oxohexanoate [EC 2.6.1.121]. Catalysed by 8-amino-7-oxononanoate carboxylating dehydrogenase (bioU, K25570).
4) 8-Amino-7-(carboxyamino)nonanoate => Dethiobiotin. Reaction R12934: 8-Amino-7-(carboxyamino)nonanoate + ATP <=> Dethiobiotin + ADP + Orthophosphate [EC 6.3.3.3]. Catalysed by dethiobiotin synthetase (bioD, K01935); bifunctional dethiobiotin synthetase / spermidine---8-amino-7-oxononanoate transaminase (BIO3-BIO1, K19562). Genes: budding yeast BIO4; Arabidopsis BIO1; E. coli bioD, bidA.
5) Dethiobiotin => Biotin. Reaction R01078 (bioB), as in step 5 of reaction sequence 2.

Further reactions:
  8-Amino-7-oxononanoate => 7,8-Diaminononanoate. Reaction R13517: Spermidine + 8-Amino-7-oxononanoate <=> N-(3-Aminopropyl)-4-aminobutanal + 7,8-Diaminononanoate [EC 2.6.1.127]. Catalysed by bifunctional dethiobiotin synthetase / spermidine---8-amino-7-oxononanoate transaminase (BIO3-BIO1, K19562). Genes: Arabidopsis BIO1.
  Biotin => Biotinyl-5'-AMP. Reaction R01074: ATP + Biotin <=> Diphosphate + Biotinyl-5'-AMP [EC 6.2.1.11, 6.3.4.10, 6.3.4.11, 6.3.4.15, 6.3.4.9]. Catalysed by biotin---protein ligase (HLCS, K01942); biotin---[acetyl-CoA-carboxylase] ligase / type III pantothenate kinase (birA-coaX, K01947); BirA family transcriptional regulator, biotin operon repressor / biotin---[acetyl-CoA-carboxylase] ligase (birA, K03524). Genes: human HLCS; budding yeast BPL1; Arabidopsis HCS2, HCS1; E. coli birA.
  Biotinyl-5'-AMP => Biotinyl-CoA. Reaction R03762: Biotinyl-5'-AMP + CoA <=> AMP + Biotinyl-CoA [EC 6.2.1.11]. Enzyme: biotin---CoA ligase.
  Biotinyl-5'-AMP => Holo-[carboxylase]. Reaction R05145: Biotinyl-5'-AMP + Apo-[carboxylase] <=> AMP + Holo-[carboxylase] [EC 6.3.4.10, 6.3.4.11, 6.3.4.15, 6.3.4.9]. Catalysed by biotin---protein ligase (HLCS, K01942); biotin---[acetyl-CoA-carboxylase] ligase / type III pantothenate kinase (birA-coaX, K01947); BirA family transcriptional regulator, biotin operon repressor / biotin---[acetyl-CoA-carboxylase] ligase (birA, K03524). Genes: human HLCS; budding yeast BPL1; Arabidopsis HCS2, HCS1; E. coli birA.
  Holo-[carboxylase] => Biocytin. Reaction R04869: Biocytin + 2 Peptide <=> Holo-[carboxylase] + 2 H2O [EC 3.4.-.-].
  Biocytin => L-Lysine + Biotin. Reaction R01077: Biocytin + H2O <=> Biotin + L-Lysine [EC 3.5.1.12]. Catalysed by biotinidase (BTD, K01435). Genes: human BTD.
  Biotin sulfoxide => Biotin. Reaction R10127: Biotin sulfoxide + NADPH + H+ <=> Biotin + NADP+ + H2O [EC 1.-.-.-]. Catalysed by biotin/methionine sulfoxide reductase (bisC, K08351). Genes: E. coli bisC.

Other compounds on the map:
  Urea (C00086)
  Bisnorbiotin (C20384)
  Tetranorbiotin (C20385)
  Biotin sulfone (C20387)

This pathway is Biotin metabolism.
KEGG reference pathway map00780
Class: Metabolism > Metabolism of cofactors and vitamins

Biotin (vitamin H or vitamin B7) is the essential cofactor of biotin-dependent carboxylases, such as pyruvate carboxylase and acetyl-CoA carboxylase. Mammals cannot synthesize biotin, while in bacteria, fungi, and plants it is synthesized from pimelate thioester through different pathways. In E. coli and many organisms, pimelate thioester is derived from malonyl-ACP. The pathway starts with the methylation to malonyl-ACP methyl ester, followed by the fatty acid chain elongation cycle to form pimeloyl-ACP methyl ester, which is then demethylated to form pimeloyl-ACP. Pimeloyl-ACP is converted to biotin through the final four steps in the biotin bicyclic ring assembly, which are conserved among biotin-producing organisms. In B. subtilis, biotin is derived from pimeloyl-ACP formed by oxidative cleavage of long-chain acyl-ACPs. Some bacteria synthesize biotin from pimeloyl-CoA derived from pimelate. Biotin is covalently attached to biotin-dependent carboxylase by biotin protein ligase, also known as holocarboxylase synthase in mammals, to form an active holocarboxylase. After degradation of the biotinylated carboxylase into biocytin, it is further degraded by biotinidase to release free biotin, which is recycled in holocarboxylase synthesis. Biotin is catabolized by beta-oxidation of the valeric acid side chain or oxidation of sulfur in the heterocyclic ring.

Modules:
  Biotin biosynthesis, pimeloyl-ACP/CoA => biotin (M00123)
  Pimeloyl-ACP biosynthesis, BioC-BioH pathway, malonyl-ACP => pimeloyl-ACP (M00572)
  Biotin biosynthesis, BioI pathway, long-chain-acyl-ACP => pimeloyl-ACP => biotin (M00573)
  Biotin biosynthesis, BioW pathway, pimelate => pimeloyl-CoA => biotin (M00577)
  Biotin biosynthesis, BioU pathway, pimeloyl-ACP/CoA => biotin (M00950)

Related pathways:
  Fatty acid biosynthesis (map00061)
  Lysine degradation (map00310)
  Tropane, piperidine and pyridine alkaloid biosynthesis (map00960)

Cross-references:
  GO: 0006768

References:
  Lin S and Cronan JE. Closing in on complete pathways of biotin biosynthesis. Mol Biosyst 7:1811-21 (2011) doi:10.1039/c1mb05022b
  Lin S and Cronan JE. The BioC O-methyltransferase catalyzes methyl esterification of malonyl-acyl carrier protein, an essential step in biotin synthesis. J Biol Chem 287:37010-20 (2012) doi:10.1074/jbc.M112.410290
  Lin S et al. Biotin synthesis begins by hijacking the fatty acid synthetic pathway. Nat Chem Biol 6:682-8 (2010) doi:10.1038/nchembio.420
  Cronan JE and Lin S. Synthesis of the alpha,omega-dicarboxylic acid precursor of biotin by the canonical fatty acid biosynthetic pathway. Curr Opin Chem Biol 15:407-13 (2011) doi:10.1016/j.cbpa.2011.03.001
  Stok JE and De Voss J. Expression, purification, and characterization of BioI: a carbon-carbon bond cleaving cytochrome P450 involved in biotin biosynthesis in Bacillus subtilis. Arch Biochem Biophys 384:351-60 (2000) doi:10.1006/abbi.2000.2067
  Cryle MJ and Schlichting I. Structural insights from a P450 Carrier Protein complex reveal how specificity is achieved in the P450(BioI) ACP complex. Proc Natl Acad Sci U S A 105:15696-701 (2008) doi:10.1073/pnas.0805983105
  Bower S et al. Cloning, sequencing, and characterization of the Bacillus subtilis biotin biosynthetic operon. J Bacteriol 178:4122-30 (1996) PMID:8763940
  Ploux O et al. Investigation of the first step of biotin biosynthesis in Bacillus sphaericus. Purification and characterization of the pimeloyl-CoA synthase, and uptake of pimelate. Biochem J 287 ( Pt 3):685-90 (1992) PMID:1445232
  Rodionov DA et al. Conservation of the biotin regulon and the BirA regulatory signal in Eubacteria and Archaea. Genome Res 12:1507-16 (2002) doi:10.1101/gr.314502
  Sullivan JT et al. The bio operon on the acquired symbiosis island of Mesorhizobium sp. strain R7A includes a novel gene involved in pimeloyl-CoA synthesis. Microbiology 147:1315-22 (2001) doi:10.1099/00221287-147-5-1315
  Entcheva P et al. Functional analysis of Sinorhizobium meliloti genes involved in biotin synthesis and transport. Appl Environ Microbiol 68:2843-8 (2002) doi:10.1128/AEM.68.6.2843-2848.2002
  Zempleni J et al. Biotin. Biofactors 35:36-46 (2009) doi:10.1002/biof.8
  Zempleni J et al. Identification of biotin sulfone, bisnorbiotin methyl ketone, and tetranorbiotin-l-sulfoxide in human urine. Am J Clin Nutr 65:508-11 (1997) PMID:9022537
  Iwahara S et al. Bacterial degradation of biotin. 3. Metabolism of 14C-carbonyl-labeled biotin. J Biol Chem 244:1393-8 (1969) PMID:5775781
  Pierson DE and Campbell A. Cloning and nucleotide sequence of bisC, the structural gene for biotin sulfoxide reductase in Escherichia coli. J Bacteriol 172:2194-8 (1990) PMID:2180922
  Ezraty B et al. Methionine sulfoxide reduction and assimilation in Escherichia coli: new role for the biotin sulfoxide reductase BisC. J Bacteriol 187:231-7 (2005) doi:10.1128/JB.187.1.231-237.2005
  del Campillo-Campbell A et al. Enzymic reduction of d-biotin d-sulfoxide to d-biotin. Methods Enzymol 62:379-85 (1979) PMID:374979
  Pollock VV and Barber MJ. Biotin sulfoxide reductase. Heterologous expression and characterization of a functional molybdopterin guanine dinucleotide-containing enzyme. J Biol Chem 272:3355-62 (1997) PMID:9013576
  Nelson KJ and Rajagopalan KV. Studies on the interaction of NADPH with Rhodobacter sphaeroides biotin sulfoxide reductase. Biochemistry 43:11226-37 (2004) doi:10.1021/bi0490845
  Pinon V et al. Biotin synthesis in plants. The first committed step of the pathway is catalyzed by a cytosolic 7-keto-8-aminopelargonic acid synthase. Plant Physiol 139:1666-76 (2005) doi:10.1104/pp.105.070144
  PubMed ids linked to this entry: 11320134, 11368323, 12039741, 12368242, 1445232, 15366932, 15601707, 16299174, 18838690, 19319844, 20693992, 21435937, 21437340, 2180922, 22965231, 374979, 5775781, 8763940, 9013576, 9022537
